Complex: Mitochondrial calcium uniporter complex, MICU1-MICU2 variant
Organism: Homo sapiens
Complex Portal accession: CPX-5961
Also called: Mitochondrial calcium uniplex complex; MCU complex; mtCU complex

Highly selective, inward-rectifying Ca2+ channel located on the inner mitochondrial membrane. The uniporter is quiescent in resting cellular conditions and becomes activated only when local Ca2+ levels rise above approximately 1 microM with the MCU tetramer forming a calcium-conducting pore. Ca2+ uptake is driven by the large negative inner mitochondrial membrane potential generated by proton pumping into the intermembrane space by the electron transport chain. The stoichiometric ratio of MICU1/MCU/SMDT1 can vary between tissues, resulting in a tissue-specific activity profile that matches metabolic requirements.

Properties: MCU tetramerizes to form a Ca2+-conducting pore with SMTD1 subunits attached to its periphery around a central approximate fourfold symmetry axis. EF-hand motif containing proteins MICU1 and MICU2 heterodimerize and bind Ca2+. They inhibit channel activity at low Ca2+ concentrations and act as gatekeepers by sensing elevations in cytosolic Ca2+ levels and increase opening. MICU1 forms an extensive interacting surface with MCU to seal the pore’s intermembrane space entrance, while MICU2 binds to MICU1 from the side without contacting MCU. MICU1 shuts the uniporter in resting conditions by using a five-residue lysine/arginine ring to cover the aspartate ring at the MCU pore entrance. Upon Ca2+ elevation, Ca2+ binds to the MICU1-MICU2 heterodimer cooperatively, inducing conformational changes that weaken MCU-MICU1 interactions. MICU2 Ca+ affinity differs from MICU1 enabling the subunit to tune the cytoplasmic Ca2+ threshold that triggers relief of MICU1-mediated gatekeeping. The MICU1-MICU2 heterodimer then moves away from the pore, leading to Ca2+ activation of the uniporter. The presence of 2-4 SMTD1 subunits are essential for function and may tether MICU1-MICU2 dimers to the complex to ensure that gatekeeping is re-established quickly enough to ensure that channel activity ceases at the proper cytoplasmic Ca2+ concentration threshold after uptake has occurred. The uniporter can dimerize which is not required for function but may effect its subcellular location.

Gene Ontology: mitochondrial inner membrane (GO:0005743); uniplex complex (GO:1990246); uniporter activity (GO:0015292); calcium import into the mitochondrion (GO:0036444); mitochondrial calcium ion homeostasis (GO:0051560); calcium ion binding (GO:0005509)

Components:
- MICU2 (Calcium uptake protein 2, mitochondrial, UniProt Q8IYU8)
- MCU (Calcium uniporter protein, mitochondrial, UniProt Q8NE86), 4 copies
- MICU1 (Calcium uptake protein 1, mitochondrial, UniProt Q9BPX6)
- SMDT1 (Essential MCU regulator, mitochondrial, UniProt Q9H4I9)

PDB structures: 6LE5, 6XQO, 6LB7, 6WDN, 6O5B, 6WDO, 6O58
EMDB maps: EMD-0626, EMD-21643, EMD-0625, EMD-21642
hu.MAP: huMAP3_00095.1
Evidence: physical interaction evidence used in manual assertion (ECO:0000353); intact:EBI-25745614
References: PMID 32315830, PMID 32494073